Pathway figure: SUMOylation‐mediated signalling pathway of cardiac hypertrophy
Paper: The role of post‐translational modifications in cardiac hypertrophy. Kaowen Yan, et al. J Cell Mol Med. 2019 Jun;23(6):3795-3807. PMC6533522, Figure 2
Possible Homo sapiens genes, matched automatically to the figure's text: SUMO1, SUMO2, HSF2, SUMO3

Caption: SUMOylation‐mediated signalling pathway of cardiac hypertrophy. SUMOylation plays an important role in cardiac hypertrophy by regulating the Ca2+/calmodulin, NF‐κB and other signalling pathways
